TCD2 (SGD:S000001510)
Organism: Saccharomyces cerevisiae S288C
Type: Gene Ontology causal activity model

Annotated activities:
- TCD2 acts in cyclic threonylcarbamoyladenosine biosynthetic process [mutant phenotype: PMID 23242255]
- TCD2 has tRNA threonylcarbamoyladenosine dehydratase activity [mutant phenotype: PMID 23242255]
Other statements:
- TCD2 (located in mitochondrial outer membrane) [high throughput direct assay: PMID 16407407]
- TCD2 (located in mitochondrion) [high throughput direct assay: PMID 24769239]